Relations of Homo sapiens TMEM51-AS2 in Comparative Toxicogenomics Database, through Pathway Commons

TMEM51-AS2 is affected by Lactic Acid [PMID 30851411].